lauric acid
Rattus norvegicus, Comparative Toxicogenomics Database, MeSH C030358

Interactions in context:
- CYP4A1 protein affects the metabolism of lauric acid (PMID 15879494)
- CYP4A2 protein affects the metabolism of lauric acid (PMID 15879494)
- CYP4A3 protein affects the metabolism of lauric acid (PMID 15879494)

Effects on cell and tissue processes:
- [Trichloroethylene affects cellular metabolic process] which results in decreased secretion of lauric acid, in Kidney Tubules, Proximal, Epithelial Cells (PMID 33387578)
- [lard affects regulation of fatty acid metabolic process] which results in decreased abundance of lauric acid, in Mammary Glands, Animal (PMID 26115784)
- [Cisplatin affects regulation of metabolic process] which results in increased abundance of lauric acid, in Kidney (PMID 31926187)
